MNXR95579: reaction in the MetaNetX namespace

Reaction: 10methyl stearyoyl-ACP + 1-Acyl-sn-glycerol 3-phosphate (branched C19:0) = acyl carrier protein + 1,2-sn-glycerol 3-phosphate
Not balanced or not checked.
Compounds:
- 10methyl stearyoyl-ACP (MNXM3431; biggM:mstrACP)
- 1-Acyl-sn-glycerol 3-phosphate (branched C19:0) (MNXM91355; biggM:1msg3p)
- acyl carrier protein (named as in the source reaction)
- 1,2-sn-glycerol 3-phosphate (MNXM7962; biggM:pa190190)

The same reaction in each source database:
- BiGG AGPAT190: Acyl carrier protein + 1,2-sn-glycerol 3-phosphate = 1-Acyl-sn-glycerol 3-phosphate (branched C19:0) + 10methyl stearyoyl-ACP
